Reaction: L-aspartate (MNXM1364497) + acetyl phosphate (MNXM280) = H(+) (MNXM1) + N-acetyl-L-aspartate (MNXM2139) + phosphate (MNXM9)
Mass and charge balanced.
Compounds:
- L-aspartate (MNXM1364497; chebi:29991), C4H6NO4, charge -1, SMILES [NH3+][C@@H](CC(=O)[O-])C(=O)[O-]
- acetyl phosphate (MNXM280; chebi:22191), C2H3O5P, charge -2, SMILES CC(=O)OP(=O)([O-])[O-]
- H(+) (MNXM1; mnx:PROTON), H, charge 1, SMILES [H+]
- N-acetyl-L-aspartate (MNXM2139; chebi:16953), C6H7NO5, charge -2, SMILES CC(=O)N[C@@H](CC(=O)[O-])C(=O)[O-]
- phosphate (MNXM9; chebi:43474), HO4P, charge -2, SMILES [H]OP(=O)([O-])[O-]

The same reaction in each source database:
- SABIO-RK: L-Aspartate + Acetyl phosphate = Phosphate + N-Acetyl-L-aspartate

Names: aspartate carbamoyltransferase
EC numbers: 2.1.3.2 (aspartate carbamoyltransferase)
Source identifiers: SABIO-RK 11392
MetaNetX MNXR130471
